Pathway: AMP biosynthesis via de novo pathway
Organism: Nicotiana tabacum (Common tobacco)

Class: Purine metabolism

Sub-pathway: AMP from IMP
Step 1 of 2: Adenylosuccinate synthetase, chloroplastic, gene PURA, UniProt Q6T7E8, EC 6.3.4.4
  IMP + L-aspartate + GTP = N(6)-(1,2-dicarboxyethyl)-AMP + GDP + phosphate + 2 H(+) [RHEA:15753]
  Cofactors: Mg(2+)
  Location: Plastid, chloroplast
  Function: Plays an important role in the de novo pathway and in the salvage pathway of purine nucleotide biosynthesis. Catalyzes the first committed step in the biosynthesis of AMP from IMP (By similarity).
  Evidence for the pathway: by sequence model
